MNXR135808: fatty-acid-CoA ligase (hexadecenoate transport via vectoral Co-A coupling)

Reaction: diphosphate (MNXM11) [side 1] + hexadecenoyl-CoA (MNXM56353) [side 1] + AMP (MNXM728294) [side 1] = ATP (MNXM3) [side 1] + CoA (MNXM727276) [side 1] + hexadecenoate (MNXM900) [side 2]
Not balanced or not checked. Transport between compartments.
EC numbers: 6.2.1.3 (long-chain-fatty-acid--CoA ligase)

The same reaction in each source database:
- ModelSEED rxn08453 (fatty-acid-CoA ligase (hexadecenoate transport via vectoral Co-A coupling); FACOAL161t2pp): ATP [inside] + CoA [inside] + hexadecenoate [outside] = PPi [inside] + AMP [inside] + Hexadecenoyl-CoA [inside]
